9,10-Dihydroxybenzo[a]pyrene (cpd19544) in ModelSEED biochemistry

formula C20H12O2, charge 0, mass 284.0; SMILES Oc1ccc2cc3ccc4cccc5ccc(c2c1O)c3c45; InChIKey UMJIZEKULDXYAK-UHFFFAOYSA-N

Synonyms: Benzo[a]pyrene-9,10-diol

KEGG C18278

Formed in:
- NAD + Benzo[a]pyrene-cis-9,10-dihydrodiol => NADH + H+ + 9,10-Dihydroxybenzo[a]pyrene (rxn16045, EC 1.3.1.29)
Consumed in:
- O2 + 9,10-Dihydroxybenzo[a]pyrene => H+ + cis-4-(8-Hydroxypyren-7-yl)-2-oxobut-3-enoate (rxn16046, EC 1.13.11.-)